YHL008C (SGD:S000001000)
GO-CAM causal activity model. Organism: Saccharomyces cerevisiae S288C.

Annotated activities:
- YHL008C has molecular sensor activity; input chloride [mutant phenotype: PMID 18378800]
- YHL008C acts in chloride transport [mutant phenotype: PMID 18378800]
- YHL008C acts in regulation of chloride transport [mutant phenotype: PMID 18378800]
Other statements:
- YHL008C (located in fungal-type vacuole) [high throughput direct assay: PMID 14562095]